Organism: Homo sapiens
Source: UniProt tissue, tissue

Members (3):
- B4GALT6, NSMF, SZT2

Category: Peripheral white blood cells